hsa-miR-519a-3p
Homo sapiens, DIANA-TarBase

Experimentally supported targets (42):
AIDA AP2S1 APC ARCN1 ARL1 ARX CACUL1 CBX7 CLIP4 CSNK1A1 DNAJA1 DYNC1H1 ENPP5 FARP2 FEM1C HIRA HSPA8 KDM5B KDM6B KLF10 MAP1B MED17 MYBL1 PFN2 PHETA2
PPP4R3B PTEN PTPN4 RASD1 RAVER2 RUFY2 SFMBT1 SHOC2 SNX5 SUGP2 TLN1 TNRC6B UBE3A ZBTB4 ZNF19 ZNF514 ZXDB
